Pathway figure: Radiotherapy combined with immunotherapy: the dawn of cancer treatment
Paper: Radiotherapy combined with immunotherapy: the dawn of cancer treatment. Zengfu Zhang, et al. Signal Transduct Target Ther. 2022;7:258. PMC9338328, F2
Possible Homo sapiens genes, matched automatically to the figure's text: STAT3, FOXP3, SMAD3, SMAD4, SMAD7

Caption: Immunomodulatory effect of radiation on Treg cells. Radiation promotes the conversion from CD4+ T cells to Treg cells and enhances Treg function through IL-10R-mediated STAT3 signaling pathway. Radiation also increases the secretion of IL-10 which can bind to IL-10 receptors. This binding activates JAKs and activated JAKs, such as JAK1 and JAK2, phosphorylate STAT3 at Tyr705, resulting in translocation of activated STAT3 dimers to the nucleus. STAT3, as a cotranscription factor with FOXP3, promotes expansion, differentiation, and T cell suppression and increases CTLA-4 expression of Treg cells. In addition, miR-10a induced by radiation can enhance the expression level of FOXP3 and promote the differentiation of Treg from naive CD4+ T cell. Radiation increases the level of TGF-β in the TME greatly and TGF-β recognizes and binds TGFβRII, which then phosphorylates TGFβRI. TGF-β activates Smad2 and Smad3 and promotes the formation of a heterotrimer with Smad4. Smads are recruited to the CNS1 region which has been identified at the Foxp3 gene locus. The CNS1 promotes generation, expansion, differentiation, and development of Treg cells. Parts of this figure were drawn with aid of Servier Medical Art (http://www.servier.com), licensed under a Creative Commons Attribution 3.0 Unported License. Parts of this figure were drawn with aid of Servier Medical Art (http://www.servier.com), licensed under a Creative Commons Attribution 3.0 Unported License
